Organism: Pseudomonas aeruginosa PAO1
Location: Cytoplasmic
General function: isoprenoid catabolic process, metabolic process, leucine catabolic process, terpene catabolic process
Specific function: methylglutaconyl-CoA hydratase activity, catalytic activity

## Reactions
(S)-3-hydroxy-3-methylglutaryl-CoA <=> 3-methylglutaconyl-CoA + H2O

## Gene Ontology
Function: methylglutaconyl-CoA hydratase activity; catalytic activity
Process: isoprenoid catabolic process; metabolic process; leucine catabolic process; terpene catabolic process

Protein: putative 3-methylglutaconyl-CoA hydratase gamma-carboxygeranoyl-CoA hydratase, GnyH (liuC, PA2013); also called menB; gnyH